Leukocyte immunoglobulin-like receptor subfamily B member 1 (gene LILRB1, UniProt Q8NHL6, HMDBP07779, locus 19q13.4); also called CD85 antigen-like family member J, CD85j antigen, ILT-2, Immunoglobulin-like transcript 2, LIR-1, Leukocyte immunoglobulin-like receptor 1, MIR-7, Monocyte/macrophage immunoglobulin-like receptor 7

Organism: Homo sapiens
Location: Membrane; Single-pass type I membrane protein
General function: Involved in protein phosphatase 1 binding
Specific function: Receptor for class I MHC antigens. Recognizes a broad spectrum of HLA-A, HLA-B, HLA-C and HLA-G alleles. Receptor for H301/UL18, a human cytomegalovirus class I MHC homolog. Ligand binding results in inhibitory signals and down-regulation of the immune response. Engagement of LILRB1 present on natural killer cells or T-cells by class I MHC molecules protects the target cells from lysis. Interaction with HLA-B or HLA-E leads to inhibition of the signal triggered by FCER1A and inhibits serotonin release. Inhibits FCGR1A-mediated phosphorylation of cellular proteins and mobilization of intracellular calcium ions

Associated metabolites
Calcium

References
PMID 15489334, PMID 15057824, PMID 9285411, PMID 9842885, PMID 10941837, PMID 11907092, PMID 11114384